5-Bromoindole + 2 Bromide + 2 FADH2 + 2 Oxygen + 2 H+ <=> 2,3,5-Tribromoindole + 2 FAD + 4 H2O
KEGG reaction R13746

## Equation
5-Bromoindole + 2 Bromide + 2 FADH2 + 2 Oxygen + 2 H+ <=> 2,3,5-Tribromoindole + 2 FAD + 4 H2O

## Pathways
Biosynthesis of various other secondary metabolites (map00997)

## Enzymes
(EC 1.14.19.-)

## Orthologs
5-bromoindole 2,3-dibrominase (aetA, K29230)

## Comment
two-step reaction
flavin-dependent halogenase

## References
Adak S et al. From Tryptophan to Toxin: Nature's Convergent Biosynthetic Strategy to Aetokthonotoxin. J Am Chem Soc 144:2861-2866 (2022) PMID:35142504
